MNXR114115: dihydrosanguinarine:NADP+ oxidoreductase

Reaction: dihydrosanguinarine + NADP(+) = sanguinarine + NADPH
Mass and charge balanced.
EC numbers: 1.3.1.107 (sanguinarine reductase)

The same reaction in each source database:
- KEGG R10799 (dihydrosanguinarine:NADP+ oxidoreductase): Dihydrosanguinarine + NADP+ <=> Sanguinarine + NADPH + H+
- Rhea 41656: dihydrosanguinarine + NADP(+) = sanguinarine + NADPH
- ModelSEED rxn37409 (RXN-9276.c.metaexp.NADP_NADPH): NADPH + Sanguinarine = NADP + Dihydrosanguinarine
